NLGN3
Organism: Homo sapiens
Identifier: Q9NZ94
Protein name: Neuroligin-3

Regulation collected from pathway and interaction resources:
1. NRXN1 (Neurexin-1) activates NLGN3 [CellChatDB, CellPhoneDB, HPRD, Wang; PMID 8576240, 9325340]
2. NRXN1 (Neurexin-1-beta) activates NLGN3 [CellChatDB, CellPhoneDB, HPRD, Wang; PMID 8576240, 9325340]
3. CD2 (T-cell surface antigen CD2) acts on NLGN3 [Cellinker; PMID 32589946]
4. NRXN2 (Neurexin-2) activates NLGN3 [CellChatDB, CellPhoneDB, HPRD, Wang; PMID 8576240]
5. NRXN2 (Neurexin-2-beta) activates NLGN3 [CellChatDB, CellPhoneDB, HPRD, Wang; PMID 8576240]
6. NRXN3 (Neurexin-3-beta) activates NLGN3 [CellChatDB, CellPhoneDB, HPMR, HPRD, Wang; PMID 8576240]
7. NRXN3 (Neurexin-3) activates NLGN3 [CellChatDB, CellPhoneDB, HPMR, HPRD, Wang; PMID 8576240]

Intercellular roles and location: adhesion, cell adhesion, cell surface, cell surface ligand, extracellular, intracellular, ligand, plasma membrane, plasma membrane transmembrane, receptor, transmembrane, transmembrane predicted